Candidate Homo sapiens genes, from OCR of the figure and alias matching: NEAT1, ROCK2, CTNNB1, CCND1, CDH1
Candidate Mus musculus genes, from OCR of the figure and alias matching: Neat1, Rock2, Ctnnb1, Myc, Ccnd1, Cdh1

Caption: Mechanistic diagram of lncRNA NEAT1 in blood exosomes of RA patients promoting the occurrence of RA by mediating the miR-144-3p/ROCK2 axis to regulate the WNT signaling pathway. lncRNA NEAT1 acts as a ceRNA to mediate miR-144-3p expression in CD4+T cells; thereby, NEAT1 promotes expression of ROCK2. Expression of c-myc and cyclin D1 is then increased significantly, while expression of E-cadherin is increased significantly. NEAT1, miR-144-3p inhibitor, and ROCK2 support CD4+T cell proliferation and Th17 differentiation, but limit CD4+T cell apoptosis.ceRNA competing endogenous RNA, lncRNA, long noncoding RNA; NEAT1, nuclear enriched abundant transcript 1; RA, rheumatoid arthritis; ROCK2, Rho-associated protein kinase 2.
Paper: Serum-derived exosomes containing NEAT1 promote the occurrence of rheumatoid arthritis through regulation of miR-144-3p/ROCK2 axis. Rui Liu, et al. Ther Adv Chronic Dis. 2021;12:2040622321991705. PMC8082996, F9
Pathway figure: Serum-derived exosomes containing NEAT1 promote the occurrence of rheumatoid arthritis through regulation of miR-144-3p/ROCK2 axis
